# Estetrol
KEGG compound C22548

Properties:
- Formula: C18H24O4
- Exact mass: 304.1675
- Mol weight: 304.38

Classification:
- Compounds with biological roles > Hormones and transmitters > Steroid hormones > Estrogens

Comment:
- Same as: D11513

Cross-references:
- CAS: 15183-37-6
- PubChem: 497619907
- PDB-CCD: 4OH[PDBj]
